Glycerolipid metabolism in Mycobacterium tuberculosis (strain ATCC 25618 / H37Rv)

Class: Glycerolipid metabolism

Member: D,L-glycerol 3-phosphate phosphatase, gene Rv1692, UniProt O33194, EC 3.1.3.21
  glycerol 1-phosphate + H2O => glycerol + phosphate [RHEA:11476] PMID:23801751
  sn-glycerol 1-phosphate + H2O = glycerol + phosphate [RHEA:46084] PMID:23801751
  sn-glycerol 3-phosphate + H2O => glycerol + phosphate [RHEA:66372] PMID:23801751
  glycerol 2-phosphate + H2O = glycerol + phosphate [RHEA:13105] PMID:23801751
  Cofactors: Mg(2+), Co(2+), Mn(2+)
  Evidence for the pathway: experimental (PMID:23801751)
